Pathway: UMP biosynthesis via de novo pathway
Organism: Halothermothrix orenii (strain H 168 / OCM 544 / DSM 9562)

Class: Pyrimidine metabolism

Sub-pathway: (S)-dihydroorotate from bicarbonate
Step 1 of 3: Carbamoyl phosphate synthase large chain, gene carB (Hore_02890), UniProt B8D1H3, EC 6.3.4.16, 6.3.5.5
  hydrogencarbonate + L-glutamine + 2 ATP + H2O = carbamoyl phosphate + L-glutamate + 2 ADP + phosphate + 2 H(+) [RHEA:18633]
  hydrogencarbonate + NH4(+) + 2 ATP = carbamoyl phosphate + 2 ADP + phosphate + 2 H(+) [RHEA:18029]
  Cofactors: Mg(2+), Mn(2+)
  Function: Large subunit of the glutamine-dependent carbamoyl phosphate synthetase (CPSase). CPSase catalyzes the formation of carbamoyl phosphate from the ammonia moiety of glutamine, carbonate, and phosphate donated by ATP, constituting the first step of 2 biosynthetic pathways, one leading to arginine and/or urea and the other to pyrimidine nucleotides. The large subunit (synthetase) binds the substrates ammonia (free or transferred from glutamine from the small subunit), hydrogencarbonate and ATP and carries out an ATP-coupled ligase reaction, activating hydrogencarbonate by forming carboxy phosphate which reacts with ammonia to form carbamoyl phosphate.
  Evidence for the pathway: by sequence model
Step 2 of 3: Aspartate carbamoyltransferase catalytic subunit, gene pyrB (Hore_09370), UniProt B8CWM4, EC 2.1.3.2
  carbamoyl phosphate + L-aspartate = N-carbamoyl-L-aspartate + phosphate + H(+) [RHEA:20013]
  Evidence for the pathway: by sequence model
